3''-Hydroxy-geranylhydroquinone <=> Deoxyshikonin
KEGG reaction R09043

Equation
3''-Hydroxy-geranylhydroquinone <=> Deoxyshikonin

Compounds
3''-Hydroxy-geranylhydroquinone (C18132, C16H22O3)
Deoxyshikonin (C18133, C16H16O4)

Substrate-product pairs
3''-Hydroxy-geranylhydroquinone / Deoxyshikonin (RC02404)

Pathways
Ubiquinone and other terpenoid-quinone biosynthesis (map00130)
Biosynthesis of secondary metabolites (map01110)
